Methylaminoacrylate
KEGG compound C20255
Also called: (Z)-2-Methylaminoacrylate; (Z)-2-Methyl-3-aminoacrylate

Properties:
Formula: C4H7NO2
Exact mass: 101.0477
Mol weight: 101.10

Reactions:
Methylureidoacrylate + H2O <=> Methylaminoacrylate + CO2 + Ammonia (R12623, EC 3.5.1.110)
Methylureidoacrylate + H2O <=> Methylaminoacrylate + Carbamate (R12624, EC 3.5.1.110)
